MNXR206709: reaction in the MetaNetX namespace

Reaction: 9,10-12,13-Diepoxyoctadecanoate (MNXM15096) + O2 (MNXM735438) = 1-hydroperoxy-8-carboxyoctyl 3,4-epoxynon-(2E)-enyl ether (MNXM164037)
Mass and charge balanced.
Compounds:
- 9,10-12,13-Diepoxyoctadecanoate (MNXM15096; chebi:34500), C18H32O4, charge 0, SMILES CCCCCC1OC1CC1OC1CCCCCCCC(=O)O
- O2 (MNXM735438; chebi:15379), O2, charge 0, SMILES O=O
- 1-hydroperoxy-8-carboxyoctyl 3,4-epoxynon-(2E)-enyl ether (MNXM164037; biggM:CE6504), C18H32O6, charge 0, SMILES CCCCCC1O/C1=C/COC(CCCCCCCC(=O)O)OO

The same reaction in each source database:
- VMH RE3412C: O2 + 9,10-12,13-diepoxy-octadecanoate => 1-hydroperoxy-8-carboxyoctyl 3,4-epoxynon-(2E)-enyl ether
